Arginine and Proline Metabolism in Escherichia coli
Subsystem of Feist2007_EcMetabol_flux1 (BioModels MODEL3023609334), a genome-scale metabolic model of Escherichia coli. It holds 44 reactions and 39 genes.

reaction | equation | compartment | EC | gene rule | PMID
acetylornithine deacetylase | N2 Acetyl L ornithine + H2O → Acetate + Ornithine | cytosol | 3.5.1.16 | argE | -
ornithine carbamoyltransferase | Carbamoyl phosphate + Ornithine ⇌ L Citrulline + H + Phosphate | cytosol | 2.1.3.3 | argI or argF | -
argininosuccinate synthase | L Aspartate + ATP + L Citrulline → AMP + N omega L Arginino succinate + H + Diphosphate | cytosol | 6.3.4.5 | argG | -
argininosuccinate lyase | N omega L Arginino succinate ⇌ L Arginine + Fumarate | cytosol | 4.3.2.1 | argH | -
arginine decarboxylase | L Arginine + H → Agmatine + CO2 | cytosol | 4.1.1.19 | adiA | -
agmatinase | Agmatine + H2O → Putrescine + Urea | cytosol | 3.5.3.11 | speB | -
Putrescine Transaminase | 2 Oxoglutarate + Putrescine → 4 Aminobutanal + L Glutamate | cytosol | 2.6.1.29 | patA | -
Aminobutyraldehyde dehydrogenase | 4 Aminobutanal + H2O + NAD+ → 4 Aminobutanoate + 2 H + Nicotinamide adenine dinucleotide reduced | cytosol | 1.2.1.19 | patD | -
4 aminobutyrate transaminase | 4 Aminobutanoate + 2 Oxoglutarate → L Glutamate + Succinic semialdehyde | cytosol | 2.6.1.19 | gabT or puuE | -
N acetylglutamate synthase | Acetyl CoA + L Glutamate → N Acetyl L glutamate + CoA + H | cytosol | 2.3.1.1 | argA | -
acetylglutamate kinase | N Acetyl L glutamate + ATP → N Acetyl L glutamyl 5 phosphate + ADP | cytosol | 2.7.2.8 | argB | -
N acetyl g glutamyl phosphate reductase | N Acetyl L glutamate 5 semialdehyde + NADP+ + Phosphate ⇌ N Acetyl L glutamyl 5 phosphate + H + Nicotinamide adenine dinucleotide phosphate reduced | cytosol | 1.2.1.38 | argC | -
acetylornithine transaminase | N2 Acetyl L ornithine + 2 Oxoglutarate ⇌ N Acetyl L glutamate 5 semialdehyde + L Glutamate | cytosol | 2.6.1.11 | argD or astC | -
N acetylornithine deacetylase | N Acetyl L glutamate 5 semialdehyde + H2O → Acetate + L Glutamate 5 semialdehyde | cytosol | - | argE | -
L glutamate 5 semialdehyde dehydratase spontaneous | L Glutamate 5 semialdehyde → 1 Pyrroline 5 carboxylate + H + H2O | cytosol | - | none (spontaneous) | -
1 pyrroline 5 carboxylate dehydrogenase | 1 Pyrroline 5 carboxylate + 2 H2O + NAD+ → L Glutamate + H + Nicotinamide adenine dinucleotide reduced | cytosol | 1.5.1.12 | putA | -
glutamate 5 kinase | ATP + L Glutamate → ADP + L Glutamate 5 phosphate | cytosol | 2.7.2.11 | proB | -
glutamate 5 semialdehyde dehydrogenase | L Glutamate 5 phosphate + H + Nicotinamide adenine dinucleotide phosphate reduced → L Glutamate 5 semialdehyde + NADP+ + Phosphate | cytosol | 1.2.1.41 | proA | -
2 keto 4 methylthiobutyrate transamination | 2 keto 4 methylthiobutyrate + L Glutamate → 2 Oxoglutarate + L Methionine | cytosol | 2.6.1.5, 2.6.1.57 | - | -
Succinylornithine transaminase | 2 Oxoglutarate + N2 Succinyl L ornithine → L Glutamate + N2 Succinyl L glutamate 5 semialdehyde | cytosol | 2.6.1.81 | astC | -
Succinylglutamic semialdehyde dehydrogenase | H2O + NAD+ + N2 Succinyl L glutamate 5 semialdehyde → 2 H + Nicotinamide adenine dinucleotide reduced + N2 Succinyl L glutamate | cytosol | 1.2.1.71 | astD | -
Succinylglutamate desuccinylase | H2O + N2 Succinyl L glutamate → L Glutamate + Succinate | cytosol | 3.5.1.96 | astE | -
pyrroline 5 carboxylate reductase | 1 Pyrroline 5 carboxylate + 2 H + Nicotinamide adenine dinucleotide phosphate reduced → NADP+ + L Proline | cytosol | 1.5.1.2 | proC | -
Proline dehydrogenase | FAD + L Proline → 1 Pyrroline 5 carboxylate + FADH2 + H | cytosol | 1.5.99.8 | putA | -
succinate semialdehyde dehydrogenase NAD | H2O + NAD+ + Succinic semialdehyde → 2 H + Nicotinamide adenine dinucleotide reduced + Succinate | cytosol | 1.2.1.24 | - | -
succinate semialdehyde dehydrogenase NADP | H2O + NADP+ + Succinic semialdehyde → 2 H + Nicotinamide adenine dinucleotide phosphate reduced + Succinate | cytosol | 1.2.1.16 | gabD | -
spermidine synthase | S Adenosylmethioninamine + Putrescine → 5 Methylthioadenosine + H + Spermidine | cytosol | 2.5.1.16 | speE | -
methylthioadenosine nucleosidase | 5 Methylthioadenosine + H2O → 5 Methylthio D ribose + Adenine | cytosol | 3.2.2.16 | mtn | -
5 methylthioribose kinase | 5 Methylthio D ribose + ATP → 5 Methylthio 5 deoxy D ribose 1 phosphate + ADP + H | cytosol | 2.7.1.100 | - | -
5 methylthioribose 1 phosphate isomerase | 5 Methylthio 5 deoxy D ribose 1 phosphate ⇌ 5 Methylthio 5 deoxy D ribulose 1 phosphate | cytosol | 5.3.1.23 | - | -
5 Methylthio 5 deoxy D ribulose 1 phosphate dehydratase | 5 Methylthio 5 deoxy D ribulose 1 phosphate → 2 3 diketo 5 methylthio 1 phosphopentane + H2O | cytosol | 4.2.1.109 | - | -
2 3 diketo 5 methylthio 1 phosphopentane degradation reaction | 2 3 diketo 5 methylthio 1 phosphopentane + H2O + O2 → 2 keto 4 methylthiobutyrate + Formate + 2 H + Phosphate | cytosol | - | - | -
2 3 diketo 5 methylthio 1 phosphopentane degradation reaction | 2 3 diketo 5 methylthio 1 phosphopentane + 3 H2O + 2 NAD+ → 2 keto 4 methylthiobutyrate + Formate + 4 H + 2 Nicotinamide adenine dinucleotide reduced + Phosphate | cytosol | - | - | -
Glutathionylspermidine synthetase | ATP + Reduced glutathione + Spermidine → ADP + Glutathionylspermidine + H + Phosphate | cytosol | 6.3.1.8 | gss | -
Glutathionylspermidine amidase | Glutathionylspermidine + H2O → Reduced glutathione + Spermidine | cytosol | 3.5.1.78 | gss | -
Spermidine acetyltransferase | Acetyl CoA + Spermidine → N1 Acetylspermidine + CoA + H | cytosol | 2.3.1.57 | speG | -
Spermidine acetyltransferase N8 | Acetyl CoA + Spermidine → CoA + H + N8 Acetylspermidine | cytosol | 2.3.1.57 | speG | -
Arginine succinyltransferase | L Arginine + Succinyl CoA → CoA + H + N2 Succinyl L arginine | cytosol | 2.3.1.109 | astA | -
Succinylarginine dihydrolase | 2 H + 2 H2O + N2 Succinyl L arginine → CO2 + 2 Ammonium + N2 Succinyl L ornithine | cytosol | 2.6.1.69 | astB | -
Ornithine Decarboxylase | H + Ornithine → CO2 + Putrescine | cytosol | 4.1.1.17 | speC or speF | -
adenosylmethionine decarboxylase | S Adenosyl L methionine + H → S Adenosylmethioninamine + CO2 | cytosol | 4.1.1.50 | speD | -
aminopeptidase pro gly | H2O + L Prolinylglycine → Glycine + L Proline | cytosol | 3.4.11.2 | pepB or pepA or pepD or pepN | -
arginine decarboxylase | L Arginine + H → Agmatine + CO2 | periplasm | 4.1.1.19 | speA | -
carbamoyl phosphate synthase glutamine hydrolysing | 2 ATP + L Glutamine + H2O + Bicarbonate → 2 ADP + Carbamoyl phosphate + L Glutamate + 2 H + Phosphate | cytosol | 6.3.5.5 | carA and carB | -

Genes: gabT, puuE, patD, argB, argA, argE, argD, astC, speD, speB, argC, pepB, pepA, pepD, pepN, adiA, speA, argH, argG, astA, carA, carB, proA, proB, gss, mtn, argI, argF, speC, speF, putA, proC, patA, astB, astE, astD, speG, speE, gabD